2,5-xylenol
Homo sapiens, Comparative Toxicogenomics Database, MeSH C048893

2,5-xylenol results in increased activity of protein:
- TRPA1, TRPV3 (PMID 29658714)
